Critical role of SCD1 in autophagy regulation via lipogenesis and lipid rafts-coupled AKT-FOXO1 signaling pathway
Critical role of SCD1 in autophagy regulation via lipogenesis and lipid rafts-coupled AKT-FOXO1 signaling pathway. Shi-Hao Tan, et al. Autophagy. 2014 Feb;10(2):226-242. PMC5396079, F10

Figure 7. Proposed mechanisms underlying the critical role of SCD1 in autophagy regulation via lipogenesis and lipid rafts-coupled AKT-FOXO1 signaling pathway.

Automatic matches of the figure's words to Homo sapiens gene names (unchecked): PDK1, TSC1, TSC2, RHEB, FOXO1, ATG12
